# SEC22B
Type: protein
Organism: Homo sapiens
Identifier: O75396
Protein name: Vesicle-trafficking protein SEC22b

Curated causal relations that act on it:
CHEVI complex (complex: VPS33B, VIPAS39) up-regulates the activity of SEC22B by relocalization.
  Evidence (PMID 27319744; Homo sapiens): VPS33B association with VIPAS39, α-tubulin, and SEC22B was identified by co-immunoprecipitation, mass spectra, and immunoblotting in human embryonic kidney 293T (HEK293T) cells. Also, pull-down experiments revealed that VIPAS39 bound to intact VPS33B; in contrast, α-tubulin and SEC22B separately interacted with the sec1-like domains of VPS33B. Vps33b deficiency in megakaryocytes disturbs the redistribution of Vipas39 and Sec22b to proplatelets, and interrupted the co-localization of Sec22b with Vwf-positive vesicles